Candidate Homo sapiens genes, from OCR of the figure and alias matching: EXO1, STAT3, ATM, STAT1, IRF1, ATR, BRCA2, RAD51

Caption: Model for PD-L1 upregulation in response to DNA double-strand breaks. In the newly proposed model in the context of DSB repair pathway choice, the Ku70/80 complex binds rapidly to all the DSB ends, allowing NHEJ to make the first attempt at repair immediately after IR, , . The Ku70/80 complex promotes NHEJ, whereas it prevents unscheduled resection by blocking the access of DNA nucleases. DSBs also activate ATM, a central signal transducer. ATM then activates DNA end resection, . ATR/Chk1 is activated onto the resected RPA-coated single-stranded DNA (ssDNA) and at the same time BRCA2 promotes the switch from RPA to RAD51 on ssDNA in the HR pathway. Thus, based on the repair switch model from Ku-binding to HR, our findings suggest a defect in a DSB repair protein, i.e. a defect in either Ku70/80 complex or BRCA2 leads to the upregulation of PD-L1 expression via Chk1 activation following EXO1-dependent resection. Furthermore, we showed that STAT1/3 and IRF1 are activated in response to DSBs. Notably, PD-L1 upregulation requires IRF1, strongly suggesting that DSB-dependent PD-L1 upregulation is induced by the canonical STAT–IRF1 pathway
Paper: DNA double-strand break repair pathway regulates PD-L1 expression in cancer cells. Hiro Sato, et al. Nat Commun. 2017;8:1751. PMC5701012, F7
Pathway figure: PD-L1 upregulation in response to DNA double-strand breaks
